cis-methoxy1-trehalose-monomyclolate (cpd16943) in ModelSEED biochemistry

formula C97H188O14, charge 0, mass 1576.0

Formed in:
- H2O + cis-methoxy1-trehalose-monomyclolate-phosphate <=> Phosphate + H+ + cis-methoxy1-trehalose-monomyclolate (rxn13550)
Consumed in:
- alpha1-trehalose-monomyclolate + cis-methoxy1-trehalose-monomyclolate <=> TRHL + trehalose-dimycolate--alpha-mycolate--methoxymycolate-tdm1 (rxn13533)